L-lysine biosynthesis via DAP pathway in Brucella abortus (strain S19)

Class: Amino-acid biosynthesis

Sub-pathway: LL-2,6-diaminopimelate from (S)-tetrahydrodipicolinate (succinylase route)
Step 1 of 3: 2,3,4,5-tetrahydropyridine-2,6-dicarboxylate N-succinyltransferase, gene dapD (BAbS19_II09170), UniProt B2SC15, EC 2.3.1.117
  (S)-2,3,4,5-tetrahydrodipicolinate + succinyl-CoA + H2O = (S)-2-succinylamino-6-oxoheptanedioate + CoA [RHEA:17325]
  Location: Cytoplasm
  Evidence for the pathway: by sequence model
Step 3 of 3: Succinyl-diaminopimelate desuccinylase, gene dapE (BAbS19_II09190), UniProt B2SC17, EC 3.5.1.18
  N-succinyl-(2S,6S)-2,6-diaminopimelate + H2O = (2S,6S)-2,6-diaminopimelate + succinate [RHEA:22608]
  Cofactors: Zn(2+), Co(2+)
  Evidence for the pathway: by sequence model

Sub-pathway: DL-2,6-diaminopimelate from LL-2,6-diaminopimelate
Step 1 of 1: Diaminopimelate epimerase, gene dapF (BAbS19_I18120), UniProt B2S885, EC 5.1.1.7
  (2S,6S)-2,6-diaminopimelate = meso-2,6-diaminopimelate [RHEA:15393]
  Location: Cytoplasm
  Function: Catalyzes the stereoinversion of LL-2,6-diaminopimelate (L,L-DAP) to meso-diaminopimelate (meso-DAP), a precursor of L-lysine and an essential component of the bacterial peptidoglycan.
  Evidence for the pathway: by sequence model
